TNF-TNFR2 signaling pathway
Synergistic Effects of Nanomedicine Targeting TNFR2 and DNA Demethylation Inhibitor—An Opportunity for Cancer Treatment. Mohammad A. I. Al-Hatamleh, et al. Cells. 2020 Jan;9(1):33. PMC7016661, F2

Overview of the TNF-TNFR2 signaling pathway. In both cancer cell and immunosuppressive cells, TNFR2 is activated by both soluble TNF (sTNF) and membrane-bound TNF (mTNF) but it is fully activated by mTNF. TNFR2 does not interact with an intracellular DD, while it interacts with complex I that consists of TRAF2 with cIAP1 and cIAP2 and induction of homeostatic signals. The signals travel from complex I either via receptor-interacting serine/threonine-protein kinase 1 (RIPK1) or Etk (a member of the Btk tyrosine kinase family). RIPK1 trigger NF-κB via the IkB kinase (IKK) complex, which results in increasing the transcription of several genes associated positively with cell survival and proliferation. However, the Etk, through the PI3K/Akt pathway, is able to activate both AP1 and MAPK signaling pathways, which activate the promoter of proliferation, survival and other transcription factors. Further, it is associated with enhancing the phosphorylation of STAT5 that play a crucial role in immunosuppression.

Automatic matches of the figure's words to Homo sapiens gene names (unchecked): TNF, TRAF2, RIPK1
